MNXR100073: Glycocholate exchange

Reaction: glycocholate [side 1] = glycocholate [side 2]
Mass and charge balanced. Transport between compartments.

The same reaction in each source database:
- BiGG EX_gchola_e (Glycocholate exchange): Glycocholate [model boundary] = Glycocholate [extracellular]
- BiGG GCHOLAte (Bile acid intracellular transport): Glycocholate [cytosol] = Glycocholate [extracellular]
- BiGG GCHOLAtx (Bile acid intracellular transport): Glycocholate [cytosol] = Glycocholate [peroxisome]
- BiGG SK_gchola_c (Sink for Glycocholate): Glycocholate [model boundary] = Glycocholate [cytosol]
- Rhea 71851: glycocholate(out) = glycocholate(in)
- SABIO-RK 12331: Glycocholate [inside] <=> Glycocholate [outside]
- VMH GCHOLAte: glycocholate [extracellular] => glycocholate [cytosol]
- VMH GCHOLAtex: glycocholate [extracellular] => glycocholate [periplasm]
- VMH GCHOLAtx: glycocholate [peroxisome] => glycocholate [cytosol]
